Pathway figure: A model of the miR396-controlled network that is involved in auxin-regulated SE induction in Arabidopsis: 2,4-D treatment increased the accumulation of miR396 in the explants by activating the auxin-responsive MIR396 genes
Paper: The miR396–GRF Regulatory Module Controls the Embryogenic Response in Arabidopsis via an Auxin-Related Pathway. Aleksandra Szczygieł-Sommer, et al. Int J Mol Sci. 2019 Oct;20(20):5221. PMC6829408, F8

Caption: A model of the miR396-controlled network that is involved in auxin-regulated SE induction in Arabidopsis: 2,4-D treatment increased the accumulation of miR396 in the explants by activating the auxin-responsive MIR396 genes. As a result, the GRF genes (GRF1/4/8/9) were repressed, the PLT genes (PLT1/PLT2/BBM) were activated, and, in turn, the LEC2 gene, which is a positive regulator of the YUC (YUC1 and YUC4) genes that are engaged in auxin biosynthesis during SE, was upregulated [,,,]. A feedback regulatory loop between PLT and miR396 might also be expected [].
